Proteomic Analysis of Morphologically Changed Tissues after Prolonged Dexamethasone Treatment
Proteomic Analysis of Morphologically Changed Tissues after Prolonged Dexamethasone Treatment. Abeer K. Malkawi, et al. Int J Mol Sci. 2019 Jul;20(13):3122. PMC6650964, F5a

Network analysis of the differentially expressed proteins between the Dex-treated and control rats identified by the IPA (ingenuity pathway analysis). (A) Brain network pathway converged on the central signaling pathway involving extracellular signal–regulated kinases (ERK1/2), janus kinase (Jnk), and Akt. The network with the highest score related to cell morphology, nervous system development, and function and neurological disease (score = 38). (B) Heart network pathway identified the involvement of Akt and phosphoinositide 3-kinase (PI3 kinase) signaling pathways. The network with the highest score related to cellular development, cellular function and maintenance, and connective tissue development and function (score = 43). (C) Skeletal muscle network pathway identified with the highest scoring network (score = 50) related to nucleic acid metabolism, small molecule biochemistry, and vitamins and mineral metabolism. (D) Liver network pathway was identified with the highest scoring network (score = 41) related to lipid metabolism, small molecule biochemistry, and nucleic acid metabolism. (E) Kidney network pathway was identified with the highest scoring network (score = 41) related to drug metabolism, organism injury, and abnormalities and renal damage. Nodes in green and red correspond to down- and upregulated proteins, respectively. Non-colored nodes were proposed by IPA and suggest potential targets functionally coordinated with the differential proteins. Solid lines indicate direct molecular interactions and dashed lines represent indirect relationships.

Text mining of the figure suggests these Homo sapiens genes: AKT3, AKT1, CSNK2A1, DEK, AKT2, BCR, PRKDC, STIP1, STX1A, ANP32A, GSR, CSNK2B, HNRNPA2B1, GZMB, AP2A2, ARL8B, ATP2B2, SV2A, ATP5F1B, CSNK2A2, MAPT, MECP2, HSP90AA1, LRRC8A, NCOR1, PPP2CA
